Tyrobp: innate immunity interactions
Curated in InnateDB. Organism: Mus musculus.

Complex of 4 interactors (physical association). anti bait coimmunoprecipitation, natural killer cell, PMID 12426565
Tyrobp interacts with Klrk1 (physical association). affinity chromatography technology, PMID 12426564; anti bait coimmunoprecipitation, B cell, B-cell lymphoma cell, PMID 22689578; affinity chromatography technology, PMID 12426565